Organism: Staphylococcus saprophyticus subsp. saprophyticus (strain ATCC 15305 / DSM 20229 / NCIMB 8711 / NCTC 7292 / S-41)

Sub-pathway: L-threonine from L-aspartate
Step 4 of 5: Homoserine kinase, gene thrB (SSP1436), UniProt Q49XB7, EC 2.7.1.39
  L-homoserine + ATP = O-phospho-L-homoserine + ADP + H(+) [RHEA:13985]
  Location: Cytoplasm
  Evidence for the pathway: by sequence model

Pathway: L-threonine biosynthesis (amino-acid biosynthesis) in Staphylococcus saprophyticus subsp. saprophyticus (strain ATCC 15305 / DSM 20229 / NCIMB 8711 / NCTC 7292 / S-41).
